TECTB (Homo sapiens): relations recorded in Comparative Toxicogenomics Database

TECTB is affected by aflatoxin B1 [PMID 27153756]; benzo[a]pyrene [PMID 27901495, 32234424]; rotenone [PMID 29955902]; valproic acid [PMID 29154799].